Target: PPP1R16B
Organism: Homo sapiens
Identifier: Q96T49
Protein name: Protein phosphatase 1 regulatory inhibitor subunit 16B

Regulation collected from pathway and interaction resources:
PPP1CA (Serine/threonine-protein phosphatase PP1-alpha catalytic subunit) acts on PPP1R16B [HINT, HuRI, IntAct, Kinexus; PMID 33961781, 32296183, 17609201]
GSK3B (Glycogen synthase kinase-3 beta) acts on PPP1R16B [Kinexus; PMID 17609201]
PLK4 (Serine/threonine-protein kinase PLK4) acts on PPP1R16B [PhosphoSite; PMID 34343028]
PRKCA (Protein kinase C alpha type) inhibits PPP1R16B [PhosphoSite, SIGNOR; PMID 27939168]
FOXP3 (Forkhead box protein P3) regulates transcription of PPP1R16B [HTRIdb; PMID 20554955]
Phosphorylation at Ser69 by PLK4 [PhosphoSite]
Phosphorylation at Ser331 by PRKCA [PhosphoSite, SIGNOR; PMID 27939168]
Phosphorylation at Ser333 by GSK3B [KEA; PMID 17609201]; PPP1CA [KEA; PMID 17609201]
Phosphorylation at Ser337 by GSK3B [KEA; PMID 17609201]; PPP1CA [KEA; PMID 17609201]
Binding partners, no direction known: PPP1CB [HINT, IntAct; PMID 28330616, 33961781, 27107012]; ZNF564 [HINT, HuRI, IntAct; PMID 33961781, 32296183]

Intercellular roles and location: intracellular, plasma membrane